Possible Homo sapiens genes, matched automatically to the figure's text: GMPS, IMPDH2, IMPDH1, PNP, CD4, GMPR, AR, ADSL, TAM

Caption: a, Cancer cell-directed adenosine build-up in the tumour microenvironment dampens anticancer immunity by signalling to various immune cell subsets. Extracellular ATP, which is a powerful immunostimulatory molecule, is cleared by CD39 and CD73, which are overexpressed in cancer cells. This process yields adenosine, which is immunosuppressive. Adenosine can also be directly exported from cancer cells through equilibrative nucleoside transporters 1 and 2 (ENT1/2). Extracellular adenosine dampens the antitumour activity of T cells, natural killer (NK) cells and dendritic cells (DCs); it also promotes the immunosuppressive activity of tumour-associated macrophages (TAMs) and myeloid-derived suppressor cells (MDSCs), thereby facilitating cancer cell immune evasion. b, The multifunctional purine catabolism enzyme fatty acid metabolism–immunity nexus (FAMIN) serves as a biochemical immune checkpoint by dampening DC-mediated T cell priming. Genetic inactivation of FAMIN in DCs accelerates antigen presentation downstream of cytosolic acidification resulting from increased NADH production by inosine monophosphate (IMP) dehydrogenases 1 and 2 (IMPDH1/2). FAMIN inactivation also abolishes DC secretion of inosine, which normally signals through adenosine receptors on T cells to depress T cell activation during priming. A2AR, adenosine A2A receptor; ADSL, adenylosuccinate lyase; ADSS, adenylosuccinate synthetase; AMPD, AMP deaminase; APRT, adenine phosphoribosyltransferase; GMPR, GMP reductase; GMPS, GMP synthase; HGPRT, hypoxanthine–guanine phosphoribosyltransferase; MHC I, MHC class I; PNP, purine nucleoside phosphorylase; PRPP, phosphoribosyl pyrophosphate; PurDNP, purine de novo pathway; XMP, xanthine monophosphate.
Paper: Nucleotide metabolism: a pan-cancer metabolic dependency. Nicholas J. Mullen, et al. Nat Rev Cancer. 2023 Mar 27 :1-20. PMC10041518, F3
Pathway figure: Altered nucleoside handling facilitates cancer cell immune evasion
